Organism: Listeriaceae
Source: RegPrecise 3
Regulator type: Transcription factor
Regulation mode: repressor
Genomes: Listeria monocytogenes EGD-e (2 genes); Listeria innocua Clip11262 (2 genes); Listeria welshimeri serovar 6b str. SLCC5334 (2 genes); Listeria seeligeri serovar 1/2b str. SLCC3954 (2 genes)
Most common sites: CAAATTGTCCGGAATATTTA, GAAATTGTCCGGAATATTTT, TAAATTGTCCGGAATATTTA, AAAATTGTCCGGAATATTTA

Regulated gene orthologs, most conserved first:
- lmo2738 (Conserved hypothetical protein): 4 of 4 genomes (lmo2738, lin2881, lwe2686, lse_2651)
- ccpB (Predicted transcriptional regulator CcpB, LacI family): 4 of 4 genomes (lmo2737, lin2880, lwe2685, lse_2650)

Regulog: CcpB - Listeriaceae
Regulator family: LacI
